MNXR169695: reaction in the MetaNetX namespace

Reaction: reduced [NADPH--hemoprotein reductase] (MNXM1090405) + (5Z,8Z,11Z,14Z)-eicosatetraenoate (MNXM1107770) + O2 (MNXM735438) = oxidized [NADPH--hemoprotein reductase] (MNXM1090406) + 12-hydroxy-(5Z,8Z,10E,14Z)-eicosatetraenoate (MNXM728285) + H2O (WATER)
Not balanced or not checked.

The same reaction in each source database:
- Rhea 51484: (5Z,8Z,11Z,14Z)-eicosatetraenoate + reduced [NADPH--hemoprotein reductase] + O2 = 12-hydroxy-(5Z,8Z,10E,14Z)-eicosatetraenoate + oxidized [NADPH--hemoprotein reductase] + H2O + H(+)
